# iron-regulated surface determinant protein C
KEGG ortholog K25118
Symbol: isdC

Functional classification
  KEGG Orthology (KO) > Brite Hierarchies > Protein families: signaling and cellular processes > Transporters
  Transporters > ABC transporters, prokaryotic type > Metallic cation, iron-siderophore and vitamin B12 transporters > Heme transporter

Cross-references
  COG: COG5386
  TC: 9.A.39.1.4 9.A.39.1.5

References
  Zhu H et al. Pathway for heme uptake from human methemoglobin by the iron-regulated surface determinants system of Staphylococcus aureus. J Biol Chem 283:18450-60 (2008) PMID:18467329
